An enzyme

[Reaction]
diphosphate + glycerol = phosphate + glycerol 1-phosphate

[Reactions in KEGG]
Diphosphate + Glycerol <=> Orthophosphate + sn-Glycerol 1-phosphate (R01044)

[Substrates]
diphosphate; glycerol

[Products]
phosphate; glycerol 1-phosphate

This enzyme is diphosphate---glycerol phosphotransferase.
EC 2.7.1.79
Class: Transferases > Transferring phosphorus-containing groups > Phosphotransferases with an alcohol group as acceptor
Systematic name: diphosphate:glycerol 1-phosphotransferase
Also called: PPi-glycerol phosphotransferase; pyrophosphate-glycerol phosphotransferase

[Comment]
May be identical with EC 3.1.3.9 glucose-6-phosphatase.

[History]
EC 2.7.1.79 created 1972

[References]
Stetten MR. Enzymatic synthesis of glycerol I-phosphate. Elevation in diabetic and fasted animals, compared with glucose-6-phosphatase and related enzyme activities. Biochim Biophys Acta 208:394-403 (1970) PMID:4319153
